Data on one enzyme class from the literature (BRENDA) (part 1 of 2)
Reaction: carnitine + NAD+ = 3-dehydrocarnitine + NADH + H+
Natural substrates and products in Xanthomonas translucens: (R)-3-hydroxy-4-trimethylaminobutyrate + NAD+ <=> 3-dehydrocarnitine + NADH + H+ [Mori 1988]; carnitine + NAD+ -> 3-dehydrocarnitine + NADH + H+ [Eltayeb 2014]; carnitine + NAD+ <=> 3-dehydrocarnitine + NADH + H+ [Eltayeb 2013]
Substrates and products in Xanthomonas translucens: carnitine + NAD+ <=> 3-dehydrocarnitine + NADH + H+ [Mori 1988]
Cofactors in Xanthomonas translucens: NAD+ [Mori 1988, Eltayeb 2014, Eltayeb 2013]
Inhibitors (-) in Xanthomonas translucens: Ag+ [Mori 1988]; Ca2+ [Mori 1988]; Co2+ [Mori 1988]; Cu2+ [Mori 1988]; Hg+ [Mori 1988]; Li+ [Mori 1988]; Mn2+ [Mori 1988]; Ni2+ (strong inhibition) [Mori 1988]; p-chloromercuribenzoate [Mori 1988]; Zn2+ [Mori 1988]
KM in Xanthomonas translucens: 0.04 mM for NADH [Mori 1988]; 0.25 mM for NAD+ [Mori 1988]; 1.71 mM for 3-dehydrocarnitine [Mori 1988]; 10 mM for L-carnitine [Mori 1988]; 0.07 mM for NAD+ (mutant enzyme W228A, at pH 9.5, temperature not specified in the publication) [Eltayeb 2014]; 0.08 mM for NAD+ (mutant enzyme Y147A, at pH 9.5, temperature not specified in the publication) [Eltayeb 2014]; 0.09 mM for NAD+ (mutant enzyme F234A, at pH 9.5, temperature not specified in the publication) [Eltayeb 2014]; 0.09 mM for NAD+ (mutant enzyme M231A, at pH 9.5, temperature not specified in the publication) [Eltayeb 2014]; 0.26 mM for NAD+ (mutant enzyme R297A, at pH 9.5, temperature not specified in the publication) [Eltayeb 2014]; 0.31 mM for NAD+ (wild type enzyme, at pH 9.5, temperature not specified in the publication) [Eltayeb 2014]; 0.35 mM for NAD+ (mutant enzyme N144A, at pH 9.5, temperature not specified in the publication) [Eltayeb 2014]; 0.35 mM for NAD+ (mutant enzyme Y147A, at pH 9.5, temperature not specified in the publication) [Eltayeb 2014]; 0.36 mM for NAD+ (mutant enzyme E185A, at pH 9.5, temperature not specified in the publication) [Eltayeb 2014]; 0.39 mM for NAD+ (mutant enzyme M246A, at pH 9.5, temperature not specified in the publication) [Eltayeb 2014]; 0.39 mM for NAD+ (mutant enzyme Y237A, at pH 9.5, temperature not specified in the publication) [Eltayeb 2014]; 0.4 mM for NAD+ (mutant enzyme Q252A, at pH 9.5, temperature not specified in the publication) [Eltayeb 2014]; 0.53 mM for NAD+ (mutant enzyme T262A, at pH 9.5, temperature not specified in the publication) [Eltayeb 2014]; 1.04 mM for NAD+ (mutant enzyme F189A, at pH 9.5, temperature not specified in the publication) [Eltayeb 2014]; 2.25 mM for NAD+ (mutant enzyme R200A, at pH 9.5, temperature not specified in the publication) [Eltayeb 2014]; 3.76 mM for NAD+ (mutant enzyme S117A, at pH 9.5, temperature not specified in the publication) [Eltayeb 2014]; 9.66 mM for NAD+ (mutant enzyme S120A, at pH 9.5, temperature not specified in the publication) [Eltayeb 2014]; 10.2 mM for carnitine (wild type enzyme, at pH 9.5, temperature not specified in the publication) [Eltayeb 2014]; 40.4 mM for carnitine (mutant enzyme E185A, at pH 9.5, temperature not specified in the publication) [Eltayeb 2014]; 89.1 mM for carnitine (mutant enzyme T262A, at pH 9.5, temperature not specified in the publication) [Eltayeb 2014]; 101.4 mM for carnitine (mutant enzyme Q252A, at pH 9.5, temperature not specified in the publication) [Eltayeb 2014]
KM in Xanthomonas translucens: 164 mM for carnitine (mutant enzyme N144A, at pH 9.5, temperature not specified in the publication) [Eltayeb 2014]; 205.7 mM for carnitine (mutant enzyme F189A, at pH 9.5, temperature not specified in the publication) [Eltayeb 2014]; 284 mM for carnitine (mutant enzyme Y147A, at pH 9.5, temperature not specified in the publication) [Eltayeb 2014]; 307.6 mM for carnitine (mutant enzyme S117A, at pH 9.5, temperature not specified in the publication) [Eltayeb 2014]; 308.8 mM for carnitine (mutant enzyme M231A, at pH 9.5, temperature not specified in the publication) [Eltayeb 2014]; 331.9 mM for carnitine (mutant enzyme Y147A, at pH 9.5, temperature not specified in the publication) [Eltayeb 2014]; 336.2 mM for carnitine (mutant enzyme M246A, at pH 9.5, temperature not specified in the publication) [Eltayeb 2014]; 667 mM for carnitine (mutant enzyme S120A, at pH 9.5, temperature not specified in the publication) [Eltayeb 2014]; 767.1 mM for carnitine (mutant enzyme R200A, at pH 9.5, temperature not specified in the publication) [Eltayeb 2014]; 799.7 mM for carnitine (mutant enzyme Y237A, at pH 9.5, temperature not specified in the publication) [Eltayeb 2014]; 830.7 mM for carnitine (mutant enzyme R297A, at pH 9.5, temperature not specified in the publication) [Eltayeb 2014]; 1010 mM for carnitine (mutant enzyme W228A, at pH 9.5, temperature not specified in the publication) [Eltayeb 2014]; 1056 mM for carnitine (mutant enzyme F234A, at pH 9.5, temperature not specified in the publication) [Eltayeb 2014]; 2000 mM for carnitine (Km above 2000 mM, mutant enzyme D298A, at pH 9.5, temperature not specified in the publication) [Eltayeb 2014]; 2000 mM for carnitine (Km above 2000 mM, mutant enzyme F249A, at pH 9.5, temperature not specified in the publication) [Eltayeb 2014]; 2000 mM for carnitine (Km above 2000 mM, mutant enzyme F253A, at pH 9.5, temperature not specified in the publication) [Eltayeb 2014]; 2000 mM for carnitine (Km above 2000 mM, mutant enzyme W261A, at pH 9.5, temperature not specified in the publication) [Eltayeb 2014]; 0.24 mM for NAD+ (mutant enzyme G223S/A224F, at pH 9.5 and 30°C) [Eltayeb 2013]; 0.24 mM for NAD+ (mutant enzyme I190V/A191G, at pH 9.5 and 30°C) [Eltayeb 2013]; 0.32 mM for NAD+ (mutant enzyme F143Y, at pH 9.5 and 30°C) [Eltayeb 2013]; 0.32 mM for NAD+ (wild type enzyme, at pH 9.5 and 30°C) [Eltayeb 2013]; 0.33 mM for NAD+ (mutant enzyme F143C, at pH 9.5 and 30°C) [Eltayeb 2013]; 0.33 mM for NAD+ (mutant enzyme F143H, at pH 9.5 and 30°C) [Eltayeb 2013]
KM in Xanthomonas translucens: 0.34 mM for NAD+ (mutant enzyme F143N, at pH 9.5 and 30°C) [Eltayeb 2013]; 0.36 mM for NAD+ (mutant enzyme F143A, at pH 9.5 and 30°C) [Eltayeb 2013]; 0.37 mM for NAD+ (mutant enzyme F143G, at pH 9.5 and 30°C) [Eltayeb 2013]; 0.42 mM for NAD+ (mutant enzyme F143S, at pH 9.5 and 30°C) [Eltayeb 2013]; 0.44 mM for NAD+ (mutant enzyme G188A, at pH 9.5 and 30°C) [Eltayeb 2013]; 0.88 mM for NAD+ (mutant enzyme F143K, at pH 9.5 and 30°C) [Eltayeb 2013]; 10.38 mM for carnitine (wild type enzyme, at pH 9.5 and 30°C) [Eltayeb 2013]; 96.2 mM for carnitine (mutant enzyme G223S/A224F, at pH 9.5 and 30°C) [Eltayeb 2013]; 96.2 mM for carnitine (mutant enzyme I190V/A191G, at pH 9.5 and 30°C) [Eltayeb 2013]; 137 mM for carnitine (mutant enzyme F143Y, at pH 9.5 and 30°C) [Eltayeb 2013]; 137 mM for carnitine (mutant enzyme G188A, at pH 9.5 and 30°C) [Eltayeb 2013]; 144.9 mM for carnitine (mutant enzyme F143C, at pH 9.5 and 30°C) [Eltayeb 2013]; 240.3 mM for carnitine (mutant enzyme F143H, at pH 9.5 and 30°C) [Eltayeb 2013]; 321.5 mM for carnitine (mutant enzyme F143K, at pH 9.5 and 30°C) [Eltayeb 2013]; 353.8 mM for carnitine (mutant enzyme F143A, at pH 9.5 and 30°C) [Eltayeb 2013]; 477.8 mM for carnitine (mutant enzyme F143N, at pH 9.5 and 30°C) [Eltayeb 2013]; 723.4 mM for carnitine (mutant enzyme F143S, at pH 9.5 and 30°C) [Eltayeb 2013]; 2955 mM for carnitine (mutant enzyme F143G, at pH 9.5 and 30°C) [Eltayeb 2013]
kcat in Xanthomonas translucens: 0.001 s-1 for carnitine (mutant enzyme F234A, at pH 9.5, temperature not specified in the publication) [Eltayeb 2014]; 0.001 s-1 for carnitine (mutant enzyme R200A, at pH 9.5, temperature not specified in the publication) [Eltayeb 2014]; 0.001 s-1 for carnitine (mutant enzyme S120A, at pH 9.5, temperature not specified in the publication) [Eltayeb 2014]; 0.003 s-1 for carnitine (mutant enzyme Y147A, at pH 9.5, temperature not specified in the publication) [Eltayeb 2014]; 0.007 s-1 for carnitine (mutant enzyme Y147A, at pH 9.5, temperature not specified in the publication) [Eltayeb 2014]; 0.008 s-1 for carnitine (mutant enzyme W228A, at pH 9.5, temperature not specified in the publication) [Eltayeb 2014]; 0.009 s-1 for carnitine (mutant enzyme F189A, at pH 9.5, temperature not specified in the publication) [Eltayeb 2014]; 0.01 s-1 for carnitine (mutant enzyme M231A, at pH 9.5, temperature not specified in the publication) [Eltayeb 2014]; 0.013 s-1 for carnitine (mutant enzyme Y237A, at pH 9.5, temperature not specified in the publication) [Eltayeb 2014]; 0.016 s-1 for carnitine (mutant enzyme R297A, at pH 9.5, temperature not specified in the publication) [Eltayeb 2014]; 0.019 s-1 for carnitine (mutant enzyme S117A, at pH 9.5, temperature not specified in the publication) [Eltayeb 2014]; 0.044 s-1 for carnitine (mutant enzyme M246A, at pH 9.5, temperature not specified in the publication) [Eltayeb 2014]; 0.068 s-1 for carnitine (mutant enzyme T262A, at pH 9.5, temperature not specified in the publication) [Eltayeb 2014]; 0.079 s-1 for carnitine (mutant enzyme N144A, at pH 9.5, temperature not specified in the publication) [Eltayeb 2014]; 0.157 s-1 for carnitine (mutant enzyme Q252A, at pH 9.5, temperature not specified in the publication) [Eltayeb 2014]; 0.22 s-1 for carnitine (mutant enzyme E185A, at pH 9.5, temperature not specified in the publication) [Eltayeb 2014]; 1.279 s-1 for carnitine (wild type enzyme, at pH 9.5, temperature not specified in the publication) [Eltayeb 2014]; 0.002 s-1 for carnitine (mutant enzyme F143G, at pH 9.5 and 30°C) [Eltayeb 2013]; 0.006 s-1 for carnitine (mutant enzyme F143S, at pH 9.5 and 30°C) [Eltayeb 2013]; 0.007 s-1 for carnitine (mutant enzyme F143A, at pH 9.5 and 30°C) [Eltayeb 2013]; 0.016 s-1 for carnitine (mutant enzyme F143K, at pH 9.5 and 30°C) [Eltayeb 2013]; 0.017 s-1 for carnitine (mutant enzyme F143N, at pH 9.5 and 30°C) [Eltayeb 2013]; 0.039 s-1 for carnitine (mutant enzyme F143H, at pH 9.5 and 30°C) [Eltayeb 2013]
kcat in Xanthomonas translucens: 0.05 s-1 for carnitine (mutant enzyme F143Y, at pH 9.5 and 30°C) [Eltayeb 2013]; 0.051 s-1 for carnitine (mutant enzyme F143C, at pH 9.5 and 30°C) [Eltayeb 2013]; 0.37 s-1 for carnitine (mutant enzyme G233S/A224F, at pH 9.5 and 30°C) [Eltayeb 2013]; 0.37 s-1 for carnitine (mutant enzyme I190V/A191G, at pH 9.5 and 30°C) [Eltayeb 2013]; 1.19 s-1 for carnitine (mutant enzyme G188A, at pH 9.5 and 30°C) [Eltayeb 2013]; 1.97 s-1 for carnitine (wild type enzyme, at pH 9.5 and 30°C) [Eltayeb 2013]
Specific activity in Xanthomonas translucens: 21 µmol/min/mg [Mori 1988]
Variants in Xanthomonas translucens: D298A (inactive) [Eltayeb 2014]; E185A (the mutant shows reduced activity compared to the wild type enzyme) [Eltayeb 2014]; E196A (inactive) [Eltayeb 2014]; E201A (the mutant shows reduced activity compared to the wild type enzyme) [Eltayeb 2014]; F189A (the mutant shows reduced activity compared to the wild type enzyme) [Eltayeb 2014]; F234A (the mutant shows reduced activity compared to the wild type enzyme) [Eltayeb 2014]; F249A (inactive) [Eltayeb 2014]; F253A (inactive) [Eltayeb 2014]; M231A (the mutant shows reduced activity compared to the wild type enzyme) [Eltayeb 2014]; M246A (the mutant shows reduced activity compared to the wild type enzyme) [Eltayeb 2014]; N144A (the mutant shows reduced activity compared to the wild type enzyme) [Eltayeb 2014]; Q252A (the mutant shows reduced activity compared to the wild type enzyme) [Eltayeb 2014]; R193A (inactive) [Eltayeb 2014]; R200A (the mutant shows reduced activity compared to the wild type enzyme) [Eltayeb 2014]; R297A (the mutant shows reduced activity compared to the wild type enzyme) [Eltayeb 2014]; S117A (the mutant shows reduced activity compared to the wild type enzyme) [Eltayeb 2014]; S120A (the mutant shows reduced activity compared to the wild type enzyme) [Eltayeb 2014]; T262A (the mutant shows reduced activity compared to the wild type enzyme) [Eltayeb 2014]; W199A (inactive) [Eltayeb 2014]; W228A (the mutant shows reduced activity compared to the wild type enzyme) [Eltayeb 2014]; W261A (inactive) [Eltayeb 2014]; Y147A (the mutant shows reduced activity compared to the wild type enzyme) [Eltayeb 2014]; Y237A (the mutant shows reduced activity compared to the wild type enzyme) [Eltayeb 2014]; F143A (the mutant shows reduced activity compared to the wild type enzyme) [Eltayeb 2013]; F143C (the mutant shows reduced activity compared to the wild type enzyme) [Eltayeb 2013]; F143D (inactive) [Eltayeb 2013]; F143G (the mutant shows reduced activity compared to the wild type enzyme) [Eltayeb 2013]; F143H (the mutant shows reduced activity compared to the wild type enzyme) [Eltayeb 2013]; F143K (the mutant shows reduced activity compared to the wild type enzyme) [Eltayeb 2013]; F143N (the mutant shows reduced activity compared to the wild type enzyme) [Eltayeb 2013]; F143S (the mutant shows reduced activity compared to the wild type enzyme) [Eltayeb 2013]; F143W (inactive) [Eltayeb 2013]; F143Y (the mutant shows reduced activity compared to the wild type enzyme) [Eltayeb 2013]
Variants in Xanthomonas translucens: G188A (the mutant shows reduced activity compared to the wild type enzyme) [Eltayeb 2013]; G233S/A224F (the mutant shows reduced activity compared to the wild type enzyme) [Eltayeb 2013]; I190V/A191G (the mutant shows reduced activity compared to the wild type enzyme) [Eltayeb 2013]
Subunits in Xanthomonas translucens: dimer (2 * 37000, SDS-PAGE) [Mori 1988]; x * 37000, SDS-PAGE [Eltayeb 2013]
Molecular weight in Xanthomonas translucens: 37000 Da (2 * 37000, SDS-PAGE) [Mori 1988]; 74000 Da (gel filtration) [Mori 1988]; 37000 Da (x * 37000, SDS-PAGE) [Eltayeb 2013]
pH optimum in Xanthomonas translucens: 6.5 (reduction of 3-dehydrocarnitine) [Mori 1988]; 9.5 (oxidation of L-carnitine) [Mori 1988]
pH stability in Xanthomonas translucens: 4.5 (the enzyme retains about 14% of its initial activity after incubation for 30 min at pH 4.5) [Eltayeb 2013]
Thermal stability in Xanthomonas translucens: 45 °C (the enzyme retains 100% activity after incubation for 30 min at 45°C) [Eltayeb 2013]
Cloning in Xanthomonas translucens: expressed in Escherichia coli JM109 cells [Eltayeb 2014, Eltayeb 2013]
Purification in Xanthomonas translucens: ammonium sulfate, DEAE-cellulose, Sephadex G-100, 5'-AMP Sepharose 4B, Sephadex G-100 [Mori 1988]; amylose resin column chromatography, and Superdex 200 gel filtration [Eltayeb 2014]; amylose resin column chromatography [Eltayeb 2013]
Natural substrates and products in Rhizobium sp.: carnitine + NAD+ <=> 3-dehydrocarnitine + NADH + H+ [Eltayeb 2013]
Substrates and products in Rhizobium sp.: 3-dehydrocarnitine + NADH + H+ -> carnitine + NAD+ [Arima 2010]; carnitine + NAD+ <=> 3-dehydrocarnitine + NADH + H+ [Arima 2010]
Cofactors in Rhizobium sp.: NAD+ [Eltayeb 2013]
KM in Rhizobium sp.: 0.019 mM for NAD+ (mutant lacking 162 C-terminal residues, pH 8.5, 30°C) [Arima 2010]; 0.1 mM for NAD+ (wild-type, pH 8.5, 30°C) [Arima 2010]; 0.54 mM for 3-dehydrocarnitine (wild-type, pH 8.5, 30°C) [Arima 2010]; 1 mM for carnitine (mutant lacking 162 C-terminal residues, pH 8.5, 30°C) [Arima 2010]; 1.2 mM for 3-dehydrocarnitine (mutant lacking 162 C-terminal residues, pH 8.5, 30°C) [Arima 2010]; 1.2 mM for carnitine (wild-type, pH 8.5, 30°C) [Arima 2010]; 0.09 mM for NAD+ (wild type enzyme, at pH 9.5 and 30°C) [Eltayeb 2013]; 0.11 mM for NAD+ (mutant enzyme S220G/F221A, at pH 9.5 and 30°C) [Eltayeb 2013]; 0.13 mM for NAD+ (mutant enzyme Y140F, at pH 9.5 and 30°C) [Eltayeb 2013]; 0.15 mM for NAD+ (mutant enzyme A185G, at pH 9.5 and 30°C) [Eltayeb 2013]; 0.21 mM for NAD+ (mutant enzyme Y140S, at pH 9.5 and 30°C) [Eltayeb 2013]; 0.24 mM for NAD+ (mutant enzyme Y140W, at pH 9.5 and 30°C) [Eltayeb 2013]; 0.25 mM for NAD+ (mutant enzyme Y140C, at pH 9.5 and 30°C) [Eltayeb 2013]; 1.07 mM for carnitine (wild type enzyme, at pH 9.5 and 30°C) [Eltayeb 2013]; 1.21 mM for carnitine (mutant enzyme S220G/F221A, at pH 9.5 and 30°C) [Eltayeb 2013]; 1.61 mM for carnitine (mutant enzyme Y140F, at pH 9.5 and 30°C) [Eltayeb 2013]; 1.72 mM for carnitine (mutant enzyme A185G, at pH 9.5 and 30°C) [Eltayeb 2013]; 18.66 mM for carnitine (mutant enzyme Y140W, at pH 9.5 and 30°C) [Eltayeb 2013]; 313.6 mM for carnitine (mutant enzyme Y140C, at pH 9.5 and 30°C) [Eltayeb 2013]; 330.1 mM for carnitine (mutant enzyme Y140S, at pH 9.5 and 30°C) [Eltayeb 2013]
kcat in Rhizobium sp.: 0.003 s-1 for carnitine (mutant enzyme Y140S, at pH 9.5 and 30°C) [Eltayeb 2013]; 0.01 s-1 for carnitine (mutant enzyme Y140C, at pH 9.5 and 30°C) [Eltayeb 2013]; 0.236 s-1 for carnitine (mutant enzyme Y140W, at pH 9.5 and 30°C) [Eltayeb 2013]; 6.03 s-1 for carnitine (mutant enzyme A185G, at pH 9.5 and 30°C) [Eltayeb 2013]; 9.796 s-1 for carnitine (mutant enzyme Y140F, at pH 9.5 and 30°C) [Eltayeb 2013]; 11.36 s-1 for carnitine (mutant enzyme S220G/F221A, at pH 9.5 and 30°C) [Eltayeb 2013]; 11.77 s-1 for carnitine (wild type enzyme, at pH 9.5 and 30°C) [Eltayeb 2013]
Specific activity in Rhizobium sp.: 0.15 µmol/min/mg (mutant lacking 168 C-terminal residues, pH 85, 30°C) [Arima 2010]; 14.5 µmol/min/mg (mutant lacking 162 C-terminal residues, pH 85, 30°C) [Arima 2010]; 23.3 µmol/min/mg (wild-type, pH 85, 30°C) [Arima 2010]
Post-translational modification in Rhizobium sp.: enzyme has a 180-residue extra sequence at its C-terminal region with similarities to thioesterase after its first 20 amino acids [Arima 2010]
Variants in Rhizobium sp.: deletion of the C-terminal thioesterase domain, mutant DELTA162-CDH, only slightly affects enzymic activity. Activity is eliminated by deletion of the whole C-terminal extra sequence in mutants DELTA168-CDH, DELTA174-CDH, DELTA178-CDH [Arima 2010]; A185G (the mutant shows reduced activity compared to the wild type enzyme) [Eltayeb 2013]; S220G/F221A (the mutant shows reduced activity compared to the wild type enzyme) [Eltayeb 2013]; V187I/G188A (inactive) [Eltayeb 2013]; Y140A (inactive) [Eltayeb 2013]; Y140C (the mutant shows reduced activity compared to the wild type enzyme) [Eltayeb 2013]; Y140D (inactive) [Eltayeb 2013]; Y140F (the mutant shows reduced activity compared to the wild type enzyme) [Eltayeb 2013]; Y140G (inactive) [Eltayeb 2013]; Y140H (inactive) [Eltayeb 2013]; Y140K (inactive) [Eltayeb 2013]; Y140N (inactive) [Eltayeb 2013]; Y140S (the mutant shows reduced activity compared to the wild type enzyme) [Eltayeb 2013]; Y140W (the mutant shows reduced activity compared to the wild type enzyme) [Eltayeb 2013]
Subunits in Rhizobium sp.: x * 50000, SDS-PAGE [Eltayeb 2013]
Molecular weight in Rhizobium sp.: 50000 Da (x * 50000, SDS-PAGE) [Eltayeb 2013]
pH stability in Rhizobium sp.: 4.5 (the enzyme retains about 14% of its initial activity after incubation for 30 min at pH 4.5) [Eltayeb 2013]
Thermal stability in Rhizobium sp.: 35 °C (Tm of mutant lacking 168 C-terminal residues) [Arima 2010]; 38 °C (Tm of wild-type and mutant lacking 162 C-terminal residues) [Arima 2010]; 40 °C (the enzyme retains about 29% of its initial activity after incubation for 30 min at 40°C) [Eltayeb 2013]
Cloning in Rhizobium sp.: expressed in Escherichia coli JM109 cells [Eltayeb 2013]
Purification in Rhizobium sp.: amylose resin column chromatography [Eltayeb 2013]
Natural substrates and products in Pseudomonas aeruginosa: (R)-3-hydroxy-4-trimethylaminobutyrate + NAD+ <=> 3-dehydrocarnitine + NADH + H+ [Matsumoto 1990, Vandecasteele 1980, Schnöpp 1969, Aurich 1968, Aurich 1967]
Substrates and products in Pseudomonas aeruginosa: carnitine + NAD+ <=> 3-dehydrocarnitine + NADH + H+ [Matsumoto 1990, Vandecasteele 1980, Schnöpp 1969, Aurich 1968, Aurich 1967]; carnitine + NAD+ the PA5388-PA5384 region contains the predicted carnitine dehydrogenase homologue along with other genes required for growth on carnitine. The PA5389 transcription factor (CDHR) is required for growth on carnitine, it is required for induction of the PA5388-PA5384 transcripts in response to carnitine; products: 3-dehydrocarnitine + NADH + H+ [Wargo 2009]; carnitine + NAD+ the PA5389 transcription factor (CDHR) is required for growth on carnitine, it is required for induction of the PA5388-PA5384 transcripts in response to carnitine; products: 3-dehydrocarnitine + NADH + H+ [Wargo 2009]
Cofactors in Pseudomonas aeruginosa: NAD+ [Matsumoto 1990, Vandecasteele 1980, Schnöpp 1969, Aurich 1968, Aurich 1967]
Inhibitors (-) in Pseudomonas aeruginosa: 3-deydrocarnitine (competitive inhibition vs. L-carnitine) [Schnöpp 1969]; NADH (competitive inhibition vs. NAD+) [Schnöpp 1969]; Hydrazine hydrate (30 mM, 70% inhibition) [Aurich 1967]; hydroxylamine (1 mM, complete inhibition) [Aurich 1967]; p-chloromercuribenzoate (0.1 mM, complete inhibition) [Aurich 1967]; Sodium borate (20 mM, 60% inhibition) [Aurich 1967]
KM in Pseudomonas aeruginosa: 0.14 mM for NAD+ [Matsumoto 1990]; 5 mM for L-carnitine [Matsumoto 1990]; 0.022 mM for NADH [Vandecasteele 1980, Aurich 1968]; 1.3 mM for 3-dehydrocarnitine [Vandecasteele 1980, Aurich 1968]; 0.16 mM for NAD+ [Aurich 1968]; 8.9 mM for L-carnitine (at pH 9.0) [Aurich 1968]; 26 mM for L-carnitine (at pH 9.5) [Aurich 1968]; 0.042 mM for NAD+ [Aurich 1967]; 8.5 mM for L-carnitine [Aurich 1967]
Specific activity in Pseudomonas aeruginosa: 50 µmol/min/mg [Matsumoto 1990]; 200 µmol/min/mg (oxidation of L-carnitine) [Schnöpp 1969]; 600 µmol/min/mg (reduction of 3-dehydrocarnitine) [Schnöpp 1969]; 199 µmol/min/mg [Aurich 1968]
Variants in Pseudomonas aeruginosa: strain PA14 mutants with transposon insertions in PA5385 and PA5388 result in the inability of Pseudomonas aeruginosa to grow on carnitine, mutants from the PAO1 transposon insertions in each of the PA5388, PA5387, PA5386 and PA5388 genes are unable to grow on carnitine Pseudomonas aeruginosa [Wargo 2009]
pH optimum in Pseudomonas aeruginosa: 7 (reduction of 3-dehydrocarnitine) [Aurich 1968]; 9-9.5 (oxidation of L-carnitine) [Aurich 1968]; 9-9.5 [Aurich 1967]
Temperature optimum in Pseudomonas aeruginosa: 35 °C [Aurich 1968]
Thermal stability in Pseudomonas aeruginosa: 35 °C (complete inactivation after 15 min at 55°C) [Aurich 1968]
Purification in Pseudomonas aeruginosa: ammonium sulfate, Sephadex G-200, hydroxylapatite [Aurich 1968]
Application in Pseudomonas aeruginosa: analysis (fluorometric determination of carnitine in serum with immobilized carnitine dehydrogenase and diaphorase) [Matsumoto 1990]
Organism in Pseudomonas aeruginosa: PA5385; PA14 and PAO1 strains [Wargo 2009]; PA5387; PA14 and PAO1 strains [Wargo 2009]; PA5388; PA14 and PAO1 strains [Wargo 2009]; PA5389; PA14 and PAO1 strains [Wargo 2009]
Natural substrates and products in Rhizobium sp. YS-240: (R)-3-hydroxy-4-trimethylaminobutyrate + NAD+ <=> 3-dehydrocarnitine + NADH + H+ [Mori 1994]
Substrates and products in Rhizobium sp. YS-240: carnitine + NAD+ <=> 3-dehydrocarnitine + NADH + H+ [Mori 1994]
Cofactors in Rhizobium sp. YS-240: NAD+ [Mori 1994]
Inhibitors (-) in Rhizobium sp. YS-240: 5,5'-dithiobis(2-nitrobenzoate) [Mori 1994]; Ag+ [Mori 1994]; Ca2+ (60-70% inhibition) [Mori 1994]; Co2+ (60-70% inhibition) [Mori 1994]; Cu+ (60-70% inhibition) [Mori 1994]; Cu2+ [Mori 1994]; Hg+ (strong inhibition) [Mori 1994]; Hg2+ [Mori 1994]; o-phenanthroline (38% inhibition) [Mori 1994]; p-chloromercuribenzoate [Mori 1994]; Zn2+ (60-70% inhibition) [Mori 1994]
KM in Rhizobium sp. YS-240: 0.019 mM for NADH [Mori 1994]; 0.1 mM for NAD+ [Mori 1994]; 0.54 mM for 3-dehydrocarnitine [Mori 1994]; 1.2 mM for L-carnitine [Mori 1994]
Specific activity in Rhizobium sp. YS-240: 23.3 µmol/min/mg [Mori 1994]
Subunits in Rhizobium sp. YS-240: dimer (2 * 50000, SDS-PAGE) [Mori 1994]
Molecular weight in Rhizobium sp. YS-240: 50000 Da (2 * 50000, SDS-PAGE) [Mori 1994]; 110000 Da (gel filtration) [Mori 1994]
pH optimum in Rhizobium sp. YS-240: 6.5-8 (reduction of 3-dehydrocarnitine) [Mori 1994]; 9.5 (oxidation of L-carnitine) [Mori 1994]
Temperature optimum in Rhizobium sp. YS-240: 40 °C [Mori 1994]
pH stability in Rhizobium sp. YS-240: 7-8 [Mori 1994]
Thermal stability in Rhizobium sp. YS-240: 35 °C (30 min in 100 mM potassium phosphate, pH 7.5, enzyme is rapidly inactivated above 40°C) [Mori 1994]
Purification in Rhizobium sp. YS-240: DEAE-Toyopearl, ammonium sulfate, hydroxylapatite, Sephacryl S-200, hydroxylapatite [Mori 1994]
Natural substrates and products in Agrobacterium sp.: (R)-3-hydroxy-4-trimethylaminobutyrate + NAD+ <=> 3-dehydrocarnitine + NADH + H+ [Hanschmann 1996, Hanschmann 1994]
Substrates and products in Agrobacterium sp.: carnitine + NAD+ <=> 3-dehydrocarnitine + NADH + H+ [Hanschmann 1996, Hanschmann 1994]; carnitine amide + NAD+ -> 3-dehydrocarnitine amide + NADH + H+ (L-carnitine dehydrogenase, weak activity) [Hanschmann 1996]; DL-4-amino-3-hydroxy-n-butyrate + NAD+ -> DL-4-amino-3-keto-n-butyrate + NADH [Hanschmann 1994]
Cofactors in Agrobacterium sp.: NAD+ [Hanschmann 1996, Hanschmann 1994]
Inhibitors (-) in Agrobacterium sp.: Cu2+ (L-carnitine dehydrogenase, complete inhibition) [Hanschmann 1996]; Hg2+ (L-carnitine dehydrogenase, complete inhibition) [Hanschmann 1996]; trimethylamine (L-carnitine dehydrogenase, strong inhibition) [Hanschmann 1996]
KM in Agrobacterium sp.: 0.018 mM for NAD+ (L-carnitine dehydrogenase, two different forms of the enzyme or two binding sites) [Hanschmann 1996]; 0.032 mM for NADH (L-carnitine dehydrogenase) [Hanschmann 1996]; 0.042 mM for NAD+ (L-carnitine dehydrogenase, two different forms of the enzyme or two binding sites) [Hanschmann 1996]; 0.29 mM for L-carnitine (L-carnitine dehydrogenase, two different forms of the enzyme or two binding sites) [Hanschmann 1996]; 0.72 mM for 3-dehydrocarnitine (L-carnitine dehydrogenase) [Hanschmann 1996]; 6.1 mM for L-carnitine (L-carnitine dehydrogenase, two different forms of the enzyme or two binding sites) [Hanschmann 1996]
Specific activity in Agrobacterium sp.: 16.75 µmol/min/mg (L-carnitine dehydrogenase) [Hanschmann 1996]; 0.13 µmol/min/mg (D-carnitine dehydrogenase, after DEAE-Sepharose FF chromatography of cell extracts) [Hanschmann 1994]; 0.35 µmol/min/mg (L-carnitine dehydrogenase, after DEAE-Sepharose FF chromatography of cell extracts) [Hanschmann 1994]
Subunits in Agrobacterium sp.: dimer (2 * 57000, L-carnitine dehydrogenase, SDS-PAGE) [Hanschmann 1996]
Molecular weight in Agrobacterium sp.: 57000 Da (2 * 57000, L-carnitine dehydrogenase, SDS-PAGE) [Hanschmann 1996]; 114000 Da (gel filtration, L-carnitine dehydrogenase) [Hanschmann 1996]
pH optimum in Agrobacterium sp.: 5.6-6.5 (L-carnitine dehydrogenase, oxidation of L-carnitine) [Hanschmann 1996]; 9.5 (L-carnitine dehydrogenase, oxidation of L-carnitine) [Hanschmann 1996]
Temperature optimum in Agrobacterium sp.: 45 °C (L-carnitine dehydrogenase) [Hanschmann 1996]
Purification in Agrobacterium sp.: DEAE-Sepharose FF, Blue-Sepharose, Superose 12HR, Fractogel TSK Butyl, L-carnitine dehydrogenase [Hanschmann 1996]
Natural substrates and products in Pseudomonas putida: (R)-3-hydroxy-4-trimethylaminobutyrate + NAD+ <=> 3-dehydrocarnitine + NADH + H+ [Hanschmann 1996, Goulas 1988, Vandecasteele 1980, Lin 1999]
Substrates and products in Pseudomonas putida: carnitine + NAD+ <=> 3-dehydrocarnitine + NADH + H+ [Hanschmann 1996, Goulas 1988, Vandecasteele 1980, Lin 1999]
Cofactors in Pseudomonas putida: NAD+ [Hanschmann 1996, Goulas 1988, Vandecasteele 1980, Lin 1999]
KM in Pseudomonas putida: 0.013 mM for NADH (potassium phosphate buffer, pH 7) [Goulas 1988]; 0.067 mM for NADH (Tris-HCl buffer, pH 9) [Goulas 1988]; 0.2 mM for NAD+ [Goulas 1988]; 1.1 mM for 3-dehydrocarnitine (potassium phosphate buffer, pH 7) [Goulas 1988]; 1.54 mM for 3-dehydrocarnitine (Tris-HCl buffer, pH 9) [Goulas 1988]; 6.25 mM for L-carnitine [Goulas 1988]; 1.25 mM for 3-dehydrocarnitine [Vandecasteele 1980]
Specific activity in Pseudomonas putida: 55.3 µmol/min/mg [Goulas 1988]; 240 µmol/min/mg (reduction of 3-dehydrocarnitine at pH 7-7.5) [Goulas 1988]; 1.2 µmol/min/mg (L-carnitine dehydrogenase activity in crude extracts) [Vandecasteele 1980]
Subunits in Pseudomonas putida: dimer (2 * 32000, SDS-PAGE) [Goulas 1988]
Molecular weight in Pseudomonas putida: 32000 Da (2 * 32000, SDS-PAGE) [Goulas 1988]; 60000 Da (gel filtration) [Goulas 1988]
pH optimum in Pseudomonas putida: 7-7.5 (reduction of 3-dehydrocarnitine) [Goulas 1988]; 9 (oxidation of L-carnitine) [Goulas 1988]
Temperature optimum in Pseudomonas putida: 30 °C (activity declines rapidly above 35°C) [Goulas 1988]
Temperature range in Pseudomonas putida: 10-30 °C [Goulas 1988]
Purification in Pseudomonas putida: ammonium sulfate, Sephadex G-200, 5'-AMP-Sepharose 4B, gel filtration [Goulas 1988]
Application in Pseudomonas putida: synthesis (immobilized in nanofiltration membrane bioreactor for the continuous production of L-carnitine) [Lin 1999]

Enzyme: EC 1.1.1.108: carnitine 3-dehydrogenase.
Class: Oxidoreductases > Acting on the CH-OH group of donors > With NAD+ or NADP+ as acceptor
Synonyms: Cdh, CDHA, CDHB, CDHC, CDHR, L-(-)-carnitine dehydrogenase, L-carnitine dehydrogenase, L-CDH
BRENDA pathways: carnitine metabolism
MetaCyc pathways: D-carnitine degradation II; L-carnitine degradation III
Protein in Xanthomonas translucens: studied in [Mori 1988, Eltayeb 2014, Eltayeb 2013]
Names used in Xanthomonas translucens: Cdh [Eltayeb 2014, Eltayeb 2013]; L-carnitine dehydrogenase [Eltayeb 2014, Eltayeb 2013]
Protein in Rhizobium sp.: Rs-cdh (D7UNT2) [Arima 2010]; studied in [Eltayeb 2013]
Names used in Rhizobium sp.: Cdh [Eltayeb 2013]; L-carnitine dehydrogenase [Eltayeb 2013]
Protein in Pseudomonas aeruginosa: studied in [Matsumoto 1990, Vandecasteele 1980, Schnöpp 1969, Aurich 1968, Aurich 1967]; cdhA (Q9HTH8) (cdhA (Q9HTH8): PA5386; PA14 and PAO1 strains) [Wargo 2009]
Names used in Pseudomonas aeruginosa: Cdh [Wargo 2009]; CDHA [Wargo 2009]; CDHB [Wargo 2009]; CDHC [Wargo 2009]; CDHR [Wargo 2009]; L-(-)-carnitine dehydrogenase [Wargo 2009]
Protein in Rhizobium sp. YS-240: studied in [Mori 1994]
Protein in Agrobacterium sp.: DSM 8888, D-carnitine- and L-carnitine dehydrogenases are induced by D-carnitine and L-carnitine respectively [Hanschmann 1996]; studied in [Hanschmann 1994]
Protein in Pseudomonas putida: studied in [Hanschmann 1996, Goulas 1988, Vandecasteele 1980, Lin 1999]

References:
[Hanschmann 1996] Hanschmann, H.; Ehricht, R.; Kleber, H.P. Purification and properties of L(-)-carnitine dehydrogenase from Agrobacterium sp. (1996), Biochim. Biophys. Acta, 1290, 177-183.
[Hanschmann 1994] Hanschmann, H.; Doss, A.; Kleber, H.P. Occurence of carnitine dehydrogenases with different stereospecificity in agrobacterium sp. (1994), FEMS Microbiol. Lett., 119, 371-376.
[Mori 1994] Mori, N.; Mitsuzumi, H.; Kitamoto, Y. Purification and properties of carnitine dehydrogenase from Pseudomonas sp. YS-240 (1994), J. Ferment. Bioeng., 78, 337-340.
[Matsumoto 1990] Matsumoto, K.; Yamada, Y.; Takahasi, M.; Todoroki, T.; Mizoguchi, K.; Misaki, H.; Yuki, H. Fluorometric determination of carnitine in serum with immobilized carnitine dehydrogenase and diaphorase (1990), Clin. Chem., 36, 2072-2076.
[Goulas 1988] Goulas, P. Purification and properties of carnitine dehydrogenase from Pseudomonas putida (1988), Biochim. Biophys. Acta, 957, 335-339.
[Mori 1988] Mori, N.; Kasugai, T.; Kitamoto, Y.; Ichikawa, Y. Purification and some properties of carnitine dehydrogenase from Xanthomonas translucens (1988), Agric. Biol. Chem., 52, 249-250.
[Vandecasteele 1980] Vandecasteele, J-P. Enzymatic synthesis of L-carnitine by reduction of an achiral precursor: the problem of reduced nicotinamide adenine dinucleotide recycling (1980), Appl. Environ. Microbiol., 39, 327-334.
[Schnöpp 1969] Schnöpp, W.; Sorger, H.; Kleber, H-P.; Aurich, H. Kinetische Untersuchungen zum Reaktionsmechanismus der Carnitindehydrogenase aus Pseudomonas aeruginosa (1969), Eur. J. Biochem., 10, 56-60.
[Aurich 1968] Aurich, H.; Kleber, H.P.; Sorger, H.; Tauchert, H. Reinigung und Eigenschaften der Carnitindehydrogenase (1968), Eur. J. Biochem., 6, 196-201.
[Aurich 1967] Aurich, H.; Kleber, H.P.; Schöpp, W.D. An inducible carnitine dehydrogenase from Pseudomonas aeruginosa (1967), Biochim. Biophys. Acta, 139, 505-507.
[Lin 1999] Lin, S.S.; Miyawaki, O.; Nakamura, K. Continuous production of L-carnitine with NADH regeneration by a nanofiltration membrane reactor with coimmobilized L-carnitine dehydrogenase and glucose dehydrogenase (1999), J. Biosci. Bioeng., 87, 361-364.
[Wargo 2009] Wargo, M.J.; Hogan, D.A. Identification of genes required for Pseudomonas aeruginosa carnitine catabolism (2009), Microbiology, 155, 2411-2419.
[Arima 2010] Arima, J.; Uesumi, A.; Mitsuzumi, H.; Mori, N. Biochemical characterization of L-carnitine dehydrogenases from Rhizobium sp. and Xanthomonas translucens (2010), Biosci. Biotechnol. Biochem., 74, 1237-1242.
[Eltayeb 2014] Eltayeb, M.M.; Arima, J.; Mori, N. Alanine-scanning mutation approach for classification of the roles of conserved residues in the activity and substrate affinity of L-carnitine dehydrogenase (2014), Biotechnol. Lett., 36, 309-317.
[Eltayeb 2013] Eltayeb, M.M.; Mohamed Ahmed, I.A.; Arima, J.; Mori, N. Identification of residues essential for the activity and substrate affinity of L-carnitine dehydrogenase (2013), Mol. Biotechnol., 55, 268-276.